Pathway: Autophagy
Organism: Homo sapiens
SIGNOR pathway: SIGNOR-AutophagyView

Causal relations, from stimulus to outcome:
ATG14 (Beclin 1-associated autophagy-related key regulator) is a component of Vps34 Complex I (complex).
  Evidence (PMID 30397185; in vitro): PtdIns3P recruits specific recognition modules that are common in protein-sorting pathways, such as autophagy and endocytic sorting. It is best characterized in two heterotetramers, complexes I and II. Complex I is composed of VPS34, VPS15, Beclin 1, and autophagy-related gene (ATG)14L, whereas complex II replaces ATG14L with UVRAG.  Complexes I and II are critical for early events in autophagy and endocytic sorting, respectively.

UVRAG (UV radiation resistance-associated gene protein) is a component of Vps34 Complex II (complex).
  Evidence (PMID 30397185; in vitro): PtdIns3P recruits specific recognition modules that are common in protein-sorting pathways, such as autophagy and endocytic sorting. It is best characterized in two heterotetramers, complexes I and II. Complex I is composed of VPS34, VPS15, Beclin 1, and autophagy-related gene (ATG)14L, whereas complex II replaces ATG14L with UVRAG.  Complexes I and II are critical for early events in autophagy and endocytic sorting, respectively.

ATG12 (Ubiquitin-like protein ATG12) is a component of ATG12/5/16L1 (complex).
  Evidence (PMID 18321988; Homo sapiens, HEK-293 cell): Atg12 is conjugated to atg5 and forms an approximately 800-kda protein complex with atg16l (referred to as atg16l complex).

BECN1 (Beclin-1) is a component of Vps34 Complex I (complex).
  Evidence (PMID 30397185; in vitro): PtdIns3P recruits specific recognition modules that are common in protein-sorting pathways, such as autophagy and endocytic sorting. It is best characterized in two heterotetramers, complexes I and II. Complex I is composed of VPS34, VPS15, Beclin 1, and autophagy-related gene (ATG)14L, whereas complex II replaces ATG14L with UVRAG.  Complexes I and II are critical for early events in autophagy and endocytic sorting, respectively.

BECN1 is a component of Vps34 Complex II (complex).
  Evidence (PMID 30397185; in vitro): PtdIns3P recruits specific recognition modules that are common in protein-sorting pathways, such as autophagy and endocytic sorting. It is best characterized in two heterotetramers, complexes I and II. Complex I is composed of VPS34, VPS15, Beclin 1, and autophagy-related gene (ATG)14L, whereas complex II replaces ATG14L with UVRAG.  Complexes I and II are critical for early events in autophagy and endocytic sorting, respectively.

PIK3C3 (Phosphatidylinositol 3-kinase catalytic subunit type 3) is a component of Vps34 Complex II (complex).
  Evidence (PMID 30397185; in vitro): PtdIns3P recruits specific recognition modules that are common in protein-sorting pathways, such as autophagy and endocytic sorting. It is best characterized in two heterotetramers, complexes I and II. Complex I is composed of VPS34, VPS15, Beclin 1, and autophagy-related gene (ATG)14L, whereas complex II replaces ATG14L with UVRAG.  Complexes I and II are critical for early events in autophagy and endocytic sorting, respectively.

PIK3C3 is a component of Vps34 Complex I (complex).
  Evidence (PMID 30397185; in vitro): PtdIns3P recruits specific recognition modules that are common in protein-sorting pathways, such as autophagy and endocytic sorting. It is best characterized in two heterotetramers, complexes I and II. Complex I is composed of VPS34, VPS15, Beclin 1, and autophagy-related gene (ATG)14L, whereas complex II replaces ATG14L with UVRAG.  Complexes I and II are critical for early events in autophagy and endocytic sorting, respectively.

ATG7 (Ubiquitin-like modifier-activating enzyme ATG7) up-regulates ATG12 by binding.
  Evidence (PMID 18704115; Homo sapiens): Analogous to ubiquitination, atg12 is conjugated to atg5 by atg7--an e1-like protein--and atg10--an e2-like protein.

ATG7 up-regulates the activity of GABARAPL2 by binding.
  Evidence (PMID 16303767; in vitro): Three human atg8 (hatg8) homologs, lc3, gabarap, and gate-16, have been characterized as modifiers in reactions mediated by hatg7 (an e1-like enzyme) and hatg3 (an e2-like enzyme).

ATG7 up-regulates the activity of MAP1LC3C by binding.
  Evidence (PMID 22170151; Mus musculus): Lc3-i is activated by the same atg7 involved in atg12 conjugation, transferred to atg3, a second e2-like enzyme, and finally conjugated to pe

ATG14 up-regulates the activity of PIK3C3 by binding.
  Evidence (PMID 19270693; Mus musculus, NIH-3T3 cell): Characterization of the new proteins revealed that atg14l enhances vps34 lipid kinase activity and upregulates autophagy,

GABARAPL1 (Gamma-aminobutyric acid receptor-associated protein-like 1) up-regulates the activity of SQSTM1 by binding.
  Evidence (PMID 17580304; Homo sapiens, HeLa cell): P62 binds both to lc3a and -b and the related gabarap family proteins/this interaction is necessary for autophagic degradation of p62-positive cytoplasmic inclusion bodies containing ubiquitinated proteins. We also demonstrate that alis are indistinguisha

ATG10 (Ubiquitin-like-conjugating enzyme ATG10) up-regulates ATG12/5/16L1 (complex) by binding.
  Evidence (PMID 18704115; Homo sapiens): Analogous to ubiquitination, atg12 is conjugated to atg5 by atg7--an e1-like protein--and atg10--an e2-like protein.

ATG10 up-regulates ATG12 by binding.
  Evidence (PMID 18704115; Homo sapiens): Analogous to ubiquitination, atg12 is conjugated to atg5 by atg7--an e1-like protein--and atg10--an e2-like protein.

UVRAG up-regulates the activity of BECN1 by binding.
  Evidence (PMID 17106237; Homo sapiens, HeLa cell): UVRAG interacts with Beclin 1, leading to activation of autophagy and thereof inhibition of tumorigenesis.
  Evidence (PMID 21311563; Homo sapiens): Beclin 1, the mammalian orthologue of yeast Atg6, has a central role in autophagy, a process of programmed cell survival, which is increased during periods of cell stress and extinguished during the cell cycle. It interacts with several cofactors (Atg14L, UVRAG, Bif-1, Rubicon, Ambra1, HMGB1, nPIST, VMP1, SLAM, IP(3)R, PINK and survivin) to regulate the lipid kinase Vps-34 protein and promote formation of Beclin 1-Vps34-Vps15 core complexes

UVRAG up-regulates the activity of PIK3C3 by binding.
  Evidence (PMID 18843052; Homo sapiens): Although both human atg14 and uvrag interact with beclin 1 and vps34.

ATG4B (Cysteine protease ATG4B) up-regulates the activity of MAP1LC3C by cleavage.
  Evidence (PMID 15187094; Homo sapiens, HEK-293 cell, HeLa cell): Human atg4 homologues cleave the carboxyl termini of the three human atg8 homologues, microtubule-associated protein light chain 3 (lc3), gabarap, and gate-16.

ATG4B up-regulates the activity of GABARAPL2 by cleavage.
  Evidence (PMID 16303767; in vitro): In mammals, at least three atg8 homologs, lc3, gabarap, and gate-16, have been identified (fig. 1a), all of which have structural ubiquitin folds (1416). In vivo and in vitro biochemical analyses have shown that human atg4b is an authentic cysteine protease essential for cleavage of the c terminus of each atg8 homolog to expose the c-terminal gly

ATG4B up-regulates the activity of GABARAP by cleavage.
  Evidence (PMID 16303767; in vitro): In vivo and in vitro biochemical analyses have shown that human atg4b is an authentic cysteine protease essential for cleavage of the c terminus of each atg8 homolog to expose the c-terminal gly

GFs (stimulus) up-regulates mTORC1 (complex) (indirect).
  Evidence (PMID 23863153; Homo sapiens): Growth factors and nutrients regulate the mTORC1 [mammalian (or mechanistic) target of rapamycin complex 1] by different mechanisms. The players that link growth factors and mTORC1 activation have been known for several years and mouse models have validated its relevance for human physiology and disease.

Starvation (stimulus) up-regulates AMPK (complex) (indirect).
  Evidence (PMID 23000343; Homo sapiens): Starvation-induced autophagy is regulated by mitochondrial reactive oxygen species leading to AMPK activationSTARV
  Evidence (PMID 20810907; Homo sapiens, myotube): L6 myotubes were incubated in serum-containing or serum-free medium for 3 h. Levels of phosphorylated AMPK, Akt, and ATM were greater in serum-starved cells than in control cells.

ATG12 up-regulates Autophagosome_formation (phenotype) (indirect).
  Evidence (PMID 23321721; Saccharomyces cerevisiae): Dissecting the role of the Atg12-Atg5-Atg16 complex during autophagosome formation

GABARAP (Gamma-aminobutyric acid receptor-associated protein) up-regulates the activity of mTORC1 (complex) by binding.
  Evidence (PMID 11146101; Homo sapiens): N-terminal proline/serine rich (ps) domain of ulk1 (amino acid 287-416) is required for ulk1-gate-16 and ulk1-gabarap protein interactions

GABARAPL2 (Gamma-aminobutyric acid receptor-associated protein-like 2) up-regulates the activity of SQSTM1 by binding.
  Evidence (PMID 17580304; Homo sapiens, HeLa cell): P62 binds both to lc3a and -b and the related gabarap family proteins/this interaction is necessary for autophagic degradation of p62-positive cytoplasmic inclusion bodies containing ubiquitinated proteins. We also demonstrate that alis are indistinguisha

SQSTM1 (Sequestosome-1) destabilizes SOD1 by binding.
  Evidence (PMID 19765191; Mus musculus, MEF cell; P00441:p.Ala5Val (mutation causing interaction)): This study provides a novel molecular mechanism by which mutant SOD1 can be recognized by p62 in an ubiquitin-independent fashion and targeted for the autophagy-lysosome degradation pathway.

BECN1 up-regulates Autophagosome_formation (phenotype) (indirect).
  Evidence (PMID 20921139; Homo sapiens, fibroma cell): Autophagy initiation signaling requires both the ULK1 kinase and the BECLIN 1–VPS34 core complex to generate autophagosomes, double-membraned vesicles that transfer cellular contents to lysosomes.

PIK3C3 up-regulates the activity of BECN1 by binding.
  Evidence (PMID 19270693; Mus musculus): The beclin 1-vps34 interaction regulates autophagy.

MAP1LC3C (Microtubule-associated protein 1 light chain 3 gamma) up-regulates Autophagosome_formation (phenotype) (indirect).
  Evidence (PMID 20921139; Homo sapiens, fibroma cell): We assessed both conversion of LC3-I to its cleaved and lipidated form LC3-II and its translocation to autophagic structures, two steps in autophagosome formation

MAP1LC3C up-regulates the activity of ATG3 by binding.
  Evidence (PMID 22170151; Mus musculus, MEF cell): Lc3-i is activated by the same atg7 involved in atg12 conjugation, transferred to atg3, a second e2-like enzyme, and finally conjugated to pe

ATG12/5/16L1 (complex: ATG12, ATG16L1, ATG5) up-regulates Autophagosome_formation (phenotype) (indirect).
  Evidence (PMID 23321721; in vitro): Dissecting the role of the Atg12-Atg5-Atg16 complex during autophagosome formation

AMPK (complex: PRKAB2, PRKAG1, PRKAA2, PRKAA1, PRKAG3, PRKAG2, PRKAB1) down-regulates the activity of mTORC1 (complex) by phosphorylation.
  Evidence (PMID 21460634; Mus musculus, MEF cell): AMP-activated protein kinase (AMPK), which is activated by LKB1/Strad/Mo25 upon high AMP levels, stimulates autophagy by inhibiting mTORC1.
  Evidence (PMID 18439900; Homo sapiens, HEK-293 cell): The phosphorylation of raptor by ampk is required for the inhibition of mtorc1 and cell-cycle arrest induced by energy stress.
  Evidence (PMID 20083114; Homo sapiens): A recent study revealed that ampk can inhibit mtorc1 independently of tsc2 by phosphorylating raptor at ser863.
  Evidence (PMID 23863160; Homo sapiens): AMPK inhibits mTORC1 through two means: first, through phosphorylation of TSC2 to activate its GAP (GTPase-activating protein) activity that converts Rheb into an inactive GDP-bound state, thus switching off mitogenic stimulation of mTORC1 [31], and, secondly, through phosphorylation of raptor at Ser722 and Ser792, which leads to 14-3-3 protein binding and mTORC1 inhibition

AMPK (complex) up-regulates the activity of AMPK (complex) by phosphorylation.
  Evidence (PMID 17728241; Homo sapiens, HEK-293 cell): Mutation of serine 108 to alanine, an autophosphorylation site within the glycogen binding domain of the beta1 subunit, almost completely abolishes activation of ampk by a-769662 in cells and in vitro, while only partially reducing activation by ampk

AMPK (complex) acts, with unknown effect, on AMPK (complex) by phosphorylation.
  Evidence (PMID 11171104; Homo sapiens, HEK-293 cell): In contrast, the phosphorylation site mutations, ss24, 25aa and s182a, while having no effects on enzyme activity, are associated with nuclear redistribution of the subunit.

AMPK (complex) up-regulates the activity of ULK1/Atg13/Fip200 (complex) by phosphorylation.
  Evidence (PMID 23863160; Homo sapiens): Under energy deprivation, AMPK positively regulates ULK1 to induce autophagy, with various studies revealing that AMPK binds to and phosphorylates ULK1

Vps34 Complex II (complex: BECN1, PIK3C3, PIK3R4, UVRAG) up-regulates Autophagy (phenotype) (indirect).
  Evidence (PMID 30397185): PtdIns3P recruits specific recognition modules that are common in protein-sorting pathways, such as autophagy and endocytic sorting. It is best characterized in two heterotetramers, complexes I and II. Complex I is composed of VPS34, VPS15, Beclin 1, and autophagy-related gene (ATG)14L, whereas complex II replaces ATG14L with UVRAG.  Complexes I and II are critical for early events in autophagy and endocytic sorting, respectively.

Vps34 Complex II (complex) up-regulates Autophagosome_formation (phenotype) (indirect).
  Evidence (PMID 30397185): PtdIns3P recruits specific recognition modules that are common in protein-sorting pathways, such as autophagy and endocytic sorting. It is best characterized in two heterotetramers, complexes I and II. Complex I is composed of VPS34, VPS15, Beclin 1, and autophagy-related gene (ATG)14L, whereas complex II replaces ATG14L with UVRAG.  Complexes I and II are critical for early events in autophagy and endocytic sorting, respectively.

Vps34 Complex I (complex: BECN1, ATG14, PIK3C3, PIK3R4) up-regulates Autophagosome_formation (phenotype) (indirect).
  Evidence (PMID 30397185): PtdIns3P recruits specific recognition modules that are common in protein-sorting pathways, such as autophagy and endocytic sorting. It is best characterized in two heterotetramers, complexes I and II. Complex I is composed of VPS34, VPS15, Beclin 1, and autophagy-related gene (ATG)14L, whereas complex II replaces ATG14L with UVRAG.  Complexes I and II are critical for early events in autophagy and endocytic sorting, respectively.

Vps34 Complex I (complex) up-regulates Autophagy (phenotype) (indirect).
  Evidence (PMID 30397185): PtdIns3P recruits specific recognition modules that are common in protein-sorting pathways, such as autophagy and endocytic sorting. It is best characterized in two heterotetramers, complexes I and II. Complex I is composed of VPS34, VPS15, Beclin 1, and autophagy-related gene (ATG)14L, whereas complex II replaces ATG14L with UVRAG.  Complexes I and II are critical for early events in autophagy and endocytic sorting, respectively.

mTORC1 (complex: MTOR, RPTOR, DEPTOR, AKT1S1, MLST8) up-regulates the activity of mTORC1 (complex) by phosphorylation.
  Evidence (PMID 18372248; Mus musculus, NIH-3T3 cell): We propose that after mtorc1 kinase activation by upstream regulators, pras40 is phosphorylated directly by mtor, thus contributing to the relief of pras40-mediated substrate competition. We also find that mutation of ser-221 to ala increases the inhibitory activity of pras40 toward mtorc1.

mTORC1 (complex) down-regulates the activity of ULK1/Atg13/Fip200 (complex) by phosphorylation.
  Evidence (PMID 23863160; Homo sapiens): Several studies published simultaneously illustrated that the equivalent mammalian ULK1Atg13FIP200 complex was also negatively regulated by mTORC1 in an analogous manner [17,18,24]. In mammalian cells, amino acid starvation or rapamycin treatment causes dephosphorylation of both Atg13 and ULK1, indicating that an mTORC1 input regulates the ULK1Atg13FIP200 complex mTORC1 modulates the kinase activity of ULK1 directly, with rapamycin treatment of cells leading to enhanced ULK1 kinase activity, whereas Rheb overexpression causes a decrease in ULK1 kinase activity

mTORC1 (complex) down-regulates Autophagy (phenotype) (indirect).
  Evidence (PMID 23863160; Homo sapiens): Historically, it was known that autophagy was switched off when mTORC1 was active and that inhibition of mTORC1 was a potent autophagy inducer.

SOD1 (Superoxide dismutase [Cu-Zn]) up-regulates the activity of BCL2 by binding.
  Evidence (PMID 15233914; Homo sapiens, spinal cord; P00441:p.Gly94Ala (mutation disrupting interaction)): Familial amyotrophic lateral sclerosis (ALS)-linked mutations in the copper-zinc superoxide dismutase (SOD1) gene cause motor neuron death in about 3% of ALS cases. While the wild-type (wt) protein is anti-apoptotic, mutant SOD1 promotes apoptosis. We now demonstrate that both wt and mutant SOD1 bind the anti-apoptotic protein Bcl-2, providing evidence of a direct link between SOD1 and an apoptotic pathway. This interaction is evident in vitro and in vivo in mouse and human spinal cord. These findings provide new insights into the anti-apoptotic function of SOD1 and suggest that entrapment of Bcl-2 by large SOD1 aggregates may deplete motor neurons of this anti-apoptotic protein.

ATG3 (Ubiquitin-like-conjugating enzyme ATG3) up-regulates the activity of GABARAP by binding.
  Evidence (PMID 16303767; in vitro): Three human atg8 (hatg8) homologs, lc3, gabarap, and gate-16, have been characterized as modifiers in reactions mediated by hatg7 (an e1-like enzyme) and hatg3 (an e2-like enzyme)

ATG3 up-regulates the activity of GABARAPL2 by binding.
  Evidence (PMID 16303767; in vitro): Three human atg8 (hatg8) homologs, lc3, gabarap, and gate-16, have been characterized as modifiers in reactions mediated by hatg7 (an e1-like enzyme) and hatg3 (an e2-like enzyme)

ULK1/Atg13/Fip200 (complex: ATG13, ULK1, RB1CC1) down-regulates the activity of mTORC1 (complex) by phosphorylation.
  Evidence (PMID 23863160; Homo sapiens): Raptor phosphorylation by ULK1 was sufficient to completely block Rheb-induced mTORC1 activity in cells as well as mTORC1 kinase activity invitro

ULK1/Atg13/Fip200 (complex) down-regulates the activity of AMPK (complex) by phosphorylation.
  Evidence (PMID 21460634; Homo sapiens): Here we report that ulk1/2 in turn phosphorylates all three subunits of ampk and thereby negatively regulates its activity. Thus, we propose that ulk1 is not only involved in the induction of autophagy, but also in terminating signaling events that trigger autophagy. In our model, phosphorylation of ampk by ulk1 represents a negative feedback circuit.

ULK1/Atg13/Fip200 (complex) up-regulates Autophagy (phenotype) (indirect).
  Evidence (PMID 23863160; Homo sapiens): In mammals, two protein complexes, namely the ULK1/Atg13/FIP200 (200kDa focal adhesion kinase family-interacting protein) complex and the Beclin/Vps34 complex, function jointly to produce the phagophore membrane, the initial phase of autophagosome formation.

ULK1/Atg13/Fip200 (complex) up-regulates the activity of AMBRA1 by phosphorylation.
  Evidence (PMID 20921139; Mus musculus): When autophagy is induced, ulk1 phosphorylates ambra1, releasing the autophagy core complex from dynein. Its subsequent relocalization to the endoplasmic reticulum enables autophagosome nucleation. Ambra1-dlc1 dissociates from the dynein complex upon ulk1-dependent ambra1 phosphorylation.

BCL2 (Apoptosis regulator Bcl-2) down-regulates BECN1 by binding.
  Evidence (PMID 17446862; Homo sapiens): In mammalian cells, the antiapoptotic protein, bcl-2, binds to beclin 1 during nonstarvation conditions and inhibits its autophagy function.
  Evidence (PMID 17643073; Homo sapiens): In mammalian cells, the antiapoptotic protein, bcl-2, binds to beclin 1 during nonstarvation conditions and inhibits its autophagy function.
  Evidence (PMID 18570871; Homo sapiens): In mammalian cells, the antiapoptotic protein, bcl-2, binds to beclin 1 during nonstarvation conditions and inhibits its autophagy function.

AMBRA1 (Activating molecule in BECN1-regulated autophagy protein 1) up-regulates the activity of BECN1 by binding.
  Evidence (PMID 17589504; Homo sapiens): Here we show that Ambra1 (activating molecule in Beclin1-regulated autophagy), a large, previously unknown protein bearing a WD40 domain at its amino terminus, regulates autophagy and has a crucial role in embryogenesis. We found that Ambra1 is a positive regulator of the Becn1-dependent programme of autophagy
  Evidence (PMID 20921139; Homo sapiens, fibrosarcoma cell): we show that the BECLIN 1-VPS34 complex is tethered to the cytoskeleton through an interaction between the BECLIN 1-interacting protein AMBRA1 and dynein light chains 1/2.

Genes: AKT1S1, AMBRA1, ATG10, ATG12, ATG13, ATG14, ATG16L1, ATG3, ATG4B, ATG5, ATG7, BCL2, BECN1, DEPTOR, GABARAP, GABARAPL1, GABARAPL2, MAP1LC3C, MLST8, MTOR, PIK3C3, PIK3R4, PRKAA1, PRKAA2, PRKAB1, PRKAB2, PRKAG1, PRKAG2, PRKAG3, RB1CC1, RPTOR, SOD1, SQSTM1, ULK1, UVRAG